Reaction: diaminobutyryl-citryl-ethanolamino-alpha-ketoglutarate (MNXM11357) + 2-oxoglutarate (MNXM1368744) + ATP (MNXM3) = diphosphate (MNXM11) + H(+) (MNXM1) + AMP (MNXM728294) + achromobactin (MNXM735461)
Mass and charge balanced.

The same reaction in each source database:
- MetaCyc: diaminobutyryl-citryl-ethanolamino-alpha-ketoglutarate + ATP + 2-oxoglutarate => H+ + achromobactin + AMP + diphosphate
- ModelSEED: ATP + 2-Oxoglutarate + diaminobutyryl-citryl-ethanolamino-alpha-ketoglutarate = PPi + AMP + 2 H+ + achromobactin

Names: diaminobutyryl-citryl-ethanolamino-alpha-ketoglutarate:alpha-ketoglutarate ligase; RXN-11614.c
EC numbers: 6.3.2
Source identifiers: MetaCyc RXN-11614, ModelSEED rxn21992
MetaNetX MNXR117050
